Tada3 (MGI:MGI:1915724)
GO-CAM causal activity model. Organism: Mus musculus.

Annotated activities:
- Tada3 acts causally upstream of or within regulation of protein stability [mutant phenotype: PMID 20562830]
- Tada3 acts causally upstream of or within chromatin organization [genetic interaction: PMID 20562830]
- Tada3 acts causally upstream of or within mitotic cell cycle [mutant phenotype: PMID 20562830]
- Tada3 acts causally upstream of or within regulation of protein phosphorylation [mutant phenotype: PMID 20562830]
- Tada3 acts causally upstream of or within regulation of tubulin deacetylation [genetic interaction: PMID 20562830]
- Tada3 has protein binding [physical interaction: PMID 12034840]
- Tada3 has transcription coactivator activity [direct assay: PMID 12034840]
Other statements:
- Tada3 (located in mitotic spindle) [direct assay: PMID 20562830]
- Tada3 (located in nucleus) [direct assay: PMID 20562830]
- Tada3 (part of ATAC complex) [direct assay: PMID 20508642]
- Tada3 (part of SAGA complex) [direct assay: PMID 19103755]